The Nuclear t-RNA exporter (tRNA-E) Family (TC 9.A.50)

Transporter Classification Database family. Class 9: Incompletely Characterized Transport Systems; subclass 9.A: Recognized transporters of unknown biochemical mechanism.

tRNAs are made in the nucleolus of the nuclei of eukaryotes. They are processed and exported into the cytoplasm. The t-exporter consists of several proteins. The protein t-UTP8 acts between maturation and translocation across the nuclear pore complex. It interacts with the two tRNA export receptors, Los1 and Msn5, and the Ran GTPase, Gsp1 t-UTP8, probably transfers tRNA to the nuclear tRNA export receptors by using a channeling mechanism (Strub et al., 2007). Importins and exportins have been reviewed (Ding and Sepehrimanesh 2021; Azmi et al. 2021). These proteins are also tabulated under TC# 1.I.1.1.3 as part of the nuclear pore complex. Targeting deubiquitinase USP7-mediated stabilization of Exportin 6a (XPO6a) contributes to the anti-myeloma effects of selinexor (Wang et al. 2025). A role of XPO1 degradation in the anti-myeloma efficacy of SEL have been observed (Wang et al. 2025).

T.he transport reaction catalyzes by a tRNA-exporter is:

tRNA (nucleus) → tRNA (cytoplasm)